Candidate Homo sapiens genes, from OCR of the figure and alias matching: TLR4, GNE, MYD88, CAT, BDNF, TNF, NQO1

Caption: Main molecular mechanisms regulated by sialic acid. Brain development increases the need for sialic acid (SA). GNE (UDP-N-acetyl-glucosamine-2-epimerase/N-acetylmannosamine kinase) is a critical enzyme for SA biosynthesis. SA is activated to form CMP-SA in the nucleus. Then CMP-SA is transported into the Golgi apparatus and serves as the substrate of SA for the sialyltransferases, like the polysialyltransferase-2,8-sialyltransferase IV and ST8SiaII. SA residues from CMP-SA are transferred to gangliosides and the neural cell adhesion molecule (NCAM), leading to the formation of polysialic acid on NCAM (PolySA-NACM). These sialylated structures play a central role in the neurotransmission and synaptogenesis, promoting the brain development. Under these conditions, learning and memory improvement are related to the upregulation of these gene expressions. SA also markedly reduces the inflammatory response. It is worked by the regulation of several signaling pathways, such as mitogen-activated protein kinase (MAPK) signal, nuclear factor-kappa B (NF-κB) pathway, and toll-like receptor 4 (TLR4) signaling pathway. SA effectively protects against oxidative damage. The levels of glutathione reductase (GR), catalase (CAT), superoxide dismutase (SOD), glutathione (GSH) and glutathione peroxidase (GSH-Px) were increased. The generations of reactive oxygen species (ROS) were reduced. Anti-oxidant function of SA is regulated by Nrf2 pathway, enhancing the expressions of heme oxygenase-1 (HO-1) and NADPH quinone oxidoreductase 1 (NQO-1)
Paper: Insights into the Structure, Metabolism, Biological Functions and Molecular Mechanisms of Sialic Acid: A Review. Dan Li, et al. Foods. 2024 Jan;13(1). PMC10779236, F4
Pathway figure: Main molecular mechanisms regulated by sialic acid
